MNXR175958: RXN-11198.c

Reaction: hemozoin = beta-hematin
Not balanced or not checked.
Compounds:
- hemozoin (MNXM18329; metacycM:CPD-11679), C272H240Fe8N32O32, charge 16, SMILES C=CC1=C2/C=C3\N=C(/C=C4\N=C(/C=C5[N-]C(=C\C(=C1C)[N-]2)/C(C=C)=C\5C)C(C)=C4CCC(=O)[O-])C(CCC(=O)[O-])=C3C.C=CC1=C2/C=C3\N=C(/C=C4\N=C(/C=C5[N-]C(=C\C(=C1C)[N-]2)/C(C=C)=C\5C)C(C)=C4CCC(=O)[O-])C(CCC(=O)[O-])=C3C.C=CC1=C2/C=C3\N=C(/C=C4\N=C(/C=C5[N-]C(=C\C(=C1C)[N-]2)/C(C=C)=C\5C)C(C)=C4CCC(=O)[O-])C(CCC(=O)[O-])=C3C.C=CC1=C2/C=C3\N=C(/C=C4\N=C(/C=C5[N-]C(=C\C(=C1C)[N-]2)/C(C=C)=C\5C)C(C)=C4CCC(=O)[O-])C(CCC(=O)[O-])=C3C.C=CC1=C2/C=C3\N=C(/C=C4\N=C(/C=C5[N-]C(=C\C(=C1C)[N-]2)/C(C=C)=C\5C)C(C)=C4CCC(=O)[O-])C(CCC(=O)[O-])=C3C.C=CC1=C2/C=C3\N=C(/C=C4\N=C(/C=C5[N-]C(=C\C(=C1C)[N-]2)/C(C=C)=C\5C)C(C)=C4CCC(=O)[O-])C(CCC(=O)[O-])=C3C.C=CC1=C2/C=C3\N=C(/C=C4\N=C(/C=C5[N-]C(=C\C(=C1C)[N-]2)/C(C=C)=C\5C)C(C)=C4CCC(=O)[O-])C(CCC(=O)[O-])=C3C.C=CC1=C2/C=C3\N=C(/C=C4\N=C(/C=C5[N-]C(=C\C(=C1C)[N-]2)/C(C=C)=C\5C)C(C)=C4CCC(=O)[O-])C(CCC(=O)[O-])=C3C.[Fe+6].[Fe+6].[Fe+6].[Fe+6].[Fe+6].[Fe+6].[Fe+6].[Fe+6]
- beta-hematin (MNXM736170; seedM:cpd23056), C68H60Fe2N8O8, charge -2, SMILES C=CC1=C(C)C2=CC3=C(C=C)C(C)=C4[CH+]C5=[N+]6C7=CC8=C(CCC(=O)[O-])C(C)=C9C=C1N2[Fe-2]6(OC(=O)CCC1=C2C=C6C(CCC(=O)[O-])=C(C)C%10=[N+]6[Fe-2]6%11(OC(=O)CCC7=C5C)N5C(=CC7=C(C=C)C(C)=C([CH+]%10)N76)C(C)=C(C=C)C5=CC(=C1C)N2%11)(N98)N34

The same reaction in each source database:
- ModelSEED rxn21487 (RXN-11198.c): beta-hematin = Hemozoin
